OptFlux repository model iCyn731: long-chain fatty acid activation
Organism: an organism that the file does not name
2 reactions and 5 genes.
The model file names no subsystems; reactions are grouped by the subsystem or pathway that their identifiers have in BiGG, VMH, KEGG or MetaCyc, so a group may be only a fragment of its pathway.

reaction | equation | compartment | EC | gene rule | PMID
fatty-acid--CoA ligase (tetradecanoate) | H+ + ATP + CoA + Myristic acid => PPi + AMP + Myristoyl-CoA | cytosol | 6.2.1.3 | Cyan7425_1330 or Cyan7425_2876 or Cyan7425_4979 or Cyan7425_0001 or Cyan7425_3066 | -
fatty-acid--CoA ligase (octadecanoate) | H+ + ATP + CoA + ocdca => PPi + AMP + strcoa | cytosol | 6.2.1.3 | Cyan7425_1330 or Cyan7425_2876 or Cyan7425_4979 or Cyan7425_0001 or Cyan7425_3066 | -

Genes: Cyan7425_1330, Cyan7425_2876, Cyan7425_4979, Cyan7425_0001, Cyan7425_3066